Drug: Eucommia bark (JP18)
KEGG drug D06770

Properties:
  Source: Eucommia ulmoides
  Component: Eucommiol, Geniposidic acid, Aucubin, Pinoresinol, (-)-Pinoresinol glucoside, Geniposide, (Pinoresinole diglucoside | Eucominndol), Harpagide acetate, Ulmoside, Liridendrin

Efficacy:
  Analeptic, Analgesic

Classification:
  Therapeutic category of drugs in Japan > 5  Crude drugs and Chinese medicine formulations > 51  Crude drugs > 510  Crude drugs > 5100  Crude drugs
  Risk category of Japanese OTC drugs > Third-class OTC drugs > Crude drugs > Eucommia bark
  Traditional Chinese Medicine in Japan > Crude drugs > Drugs for Qi > Drugs for replenishing Qi
  Crude drugs > Dicot plants: asterids > Eucommiaceae (eucommia family)
  Drugs listed in the Japanese Pharmacopoeia > Crude drugs

Comment:
  Eucommiaceae (eucommia family) Eucommia bark (dried)
  Major component: Gutta-percha
  Therapeutic category: 5100
  Product: D06770<JP>

Cross-references:
  PubChem: 47208421
